Coenzyme A biosynthesis in Porphyromonas gingivalis (strain ATCC 33277 / DSM 20709 / CIP 103683 / JCM 12257 / NCTC 11834 / 2561)

Class: Cofactor biosynthesis

Sub-pathway: CoA from (R)-pantothenate
Step 1 of 5: Type III pantothenate kinase, gene coaX (PGN_1515), UniProt B2RKY9, EC 2.7.1.33
  (R)-pantothenate + ATP = (R)-4'-phosphopantothenate + ADP + H(+) [RHEA:16373]
  Cofactors: NH4(+), K(+)
  Location: Cytoplasm
  Function: Catalyzes the phosphorylation of pantothenate (Pan), the first step in CoA biosynthesis.
  Evidence for the pathway: by sequence model
Step 4 of 5: Phosphopantetheine adenylyltransferase, gene coaD (PGN_1593), UniProt B2RL67, EC 2.7.7.3
  (R)-4'-phosphopantetheine + ATP + H(+) = 3'-dephospho-CoA + diphosphate [RHEA:19801]
  Cofactors: Mg(2+)
  Location: Cytoplasm
  Function: Reversibly transfers an adenylyl group from ATP to 4'-phosphopantetheine, yielding dephospho-CoA (dPCoA) and pyrophosphate.
  Evidence for the pathway: by sequence model
